RHEA:34963: Na(+)(in) = Na(+)(out) (part 1 of 2)

Left side:
- Na(+) [sodium(1+)] (inside): CHEBI:29101; formula Na, charge 1; SMILES [Na+]
Right side:
- Na(+) [sodium(1+)] (outside): CHEBI:29101; formula Na, charge 1; SMILES [Na+]
Reaction SMILES (left to right): [Na+]>>[Na+]
Status: approved, transport across a membrane, chemically balanced.
Cross-references: Reactome R-HSA-2671885.5; Reactome R-HSA-2672334.5; Reactome R-HSA-2730664.4; Reactome R-HSA-3295580.2; Reactome R-HSA-399711.3; Reactome R-HSA-420980.3; Reactome R-HSA-426223.2; Reactome R-HSA-438037.4; Reactome R-HSA-451310.4; Reactome R-HSA-5576895.9; Reactome R-HSA-622325.5; Reactome R-HSA-9717374.2; Reactome R-HSA-9717382.2; Reactome R-HSA-9717383.2; Reactome R-HSA-9717395.2; Reactome R-HSA-9717396.2

Enzymes curated in Swiss-Prot (487 proteins, 45 organisms):
- Arabidopsis thaliana (Mouse-ear cress): WTS, Calcium-permeable cation-selective channel WeiTsing (C5I9W9; experimental; PMID:37295403); HKT1, Sodium transporter HKT1 (Q84TI7; experimental; PMID:10759522, PMID:11959905)
- Bos taurus (Bovine): TMEM150C, Transmembrane protein 150C (A5D7C9; by similarity); SCNN1B, Epithelial sodium channel subunit beta (A5D7U4; by similarity); SCNN1G, Epithelial sodium channel subunit gamma (F1MJW3; by similarity); TRPC1, Short transient receptor potential channel 1 (O18784; by similarity); TRPC2, Short transient receptor potential channel 2 homolog (O62826; by similarity); CHRNA1, Acetylcholine receptor subunit alpha (P02709; experimental; PMID:2423878); CHRNE, Acetylcholine receptor subunit epsilon (P02715; experimental; PMID:2423878); CHRNB1, Acetylcholine receptor subunit beta (P04758; experimental; PMID:2423878); CHRND, Acetylcholine receptor subunit delta (P04759; experimental; PMID:2423878); CHRNG, Acetylcholine receptor subunit gamma (P13536; experimental; PMID:2423878); CLIC5, Chloride intracellular channel protein 5 (P35526; by similarity); VDAC1, Non-selective voltage-gated ion channel VDAC1 (P45879; by similarity); AQP1, Aquaporin-1 (P47865; by similarity); CHRNA7, Neuronal acetylcholine receptor subunit alpha-7 (P54131; by similarity); SCNN1A, Epithelial sodium channel subunit alpha (P55270; by similarity); KCNQ3, Potassium voltage-gated channel subfamily KQT member 3 (P58126; by similarity); TRPC4, Short transient receptor potential channel 4 (P79100; by similarity); CNGA1, Cyclic nucleotide-gated channel alpha-1 (Q00194; experimental; PMID:10352032, PMID:2481236); CNGA2, Cyclic nucleotide-gated channel alpha-2 (Q03041; experimental; PMID:9878057); CHRNA3, Neuronal acetylcholine receptor subunit alpha-3 (Q07263; by similarity); KCNK1, Potassium channel subfamily K member 1 (Q0P5A0; by similarity); CNGB1, Cyclic nucleotide-gated channel beta-1 (Q28181; experimental; PMID:10352032); CNGA3, Cyclic nucleotide-gated channel alpha-3 (Q29441; experimental; PMID:7512693, PMID:8170936); CLDN15, Claudin-15 (Q2KIY2; by similarity); PKD2, Polycystin-2 (Q4GZT3; by similarity); CLDN10, Claudin-10 (Q5E9L0; by similarity); P2RX4, P2X purinoceptor 4 (Q5E9U1; by similarity); CLDN2, Claudin-2 (Q765P1; by similarity); CHRNB4, Neuronal acetylcholine receptor subunit beta-4 (Q8SPU6; by similarity); CHRNA5, Neuronal acetylcholine receptor subunit alpha-5 (Q8SPU7; by similarity); CLDN16, Claudin-16 (Q9XT98; by similarity)
- Caenorhabditis elegans: tmc-1, Transmembrane channel-like protein 1 (D3KZG3; experimental; PMID:23364694); asic-1, Degenerin-like protein asic-1 (O01635; by similarity); tax-4, Cyclic nucleotide-gated channel (Q03611; by similarity); asic-2, Degenerin-like protein asic-2 (Q22851; by similarity)
- Danio rerio (Zebrafish) (Brachydanio rerio): trpm2, Transient receptor potential cation channel subfamily M member 2 (A0A0R4IMY7; by similarity); grik2, Glutamate receptor ionotropic, kainate 2 (A0A2R8QF68; by similarity); tpcn2, Two pore channel protein 2 (A0JMD4; physiological direction right-to-left; by similarity); p2rx4a, P2X purinoceptor 4a (F8W463; by similarity); scn4ab, Sodium channel protein type 4 subunit alpha B (Q20JQ7; by similarity); scn4aa, Sodium channel protein type 4 subunit alpha A (Q2XVR3; by similarity); grid2, Glutamate receptor ionotropic, delta-2 (Q68Y21; by similarity); pkd2, Polycystin-2 (Q6IVV8; by similarity); asic4b, Acid-sensing ion channel 4-B (Q708S3; curator inference; PMID:17686779); asic4a, Acid-sensing ion channel 4-A (Q708S4; experimental; PMID:14970195, PMID:17686779); asic2, Acid-sensing ion channel 2 (Q708S5; by similarity); asic1c, Acid-sensing ion channel 1C (Q708S6; experimental; PMID:14970195); asic1a, Acid-sensing ion channel 1A (Q708S7; experimental; PMID:14970195); asic1b, Acid-sensing ion channel 1B (Q708S8; experimental; PMID:14970195); chrna1, Acetylcholine receptor subunit alpha (Q98880; by similarity); trpm5, Transient receptor potential cation channel subfamily M member 5 (S5UH55; by similarity)
- Gallus gallus (Chicken): TMEM63B, Mechanosensitive cation channel TMEM63B (A0A8V0ZB02; by similarity); CHRNG, Acetylcholine receptor subunit gamma (P02713; by similarity); CHRND, Acetylcholine receptor subunit delta (P02717; by similarity); CHRNA1, Acetylcholine receptor subunit alpha (P09479; by similarity); CHRNA2, Neuronal acetylcholine receptor subunit alpha-2 (P09480; by similarity); CHRNA3, Neuronal acetylcholine receptor subunit alpha-3 (P09481; by similarity); CHRNA4, Neuronal acetylcholine receptor subunit alpha-4 (P09482; by similarity); CHRNB2, Neuronal acetylcholine receptor subunit beta-2 (P09484; by similarity); CHRNB1, Acetylcholine receptor subunit beta (P16005; by similarity); CHRNA7, Neuronal acetylcholine receptor subunit alpha-7 (P22770; by similarity); CHRNA5, Neuronal acetylcholine receptor subunit alpha-5 (P26152; by similarity); CHRNB4, Neuronal acetylcholine receptor subunit beta-4 (P26153; by similarity); CHRNB3, Neuronal acetylcholine receptor subunit beta-3 (P43679; by similarity); CHRNA6, Neuronal acetylcholine receptor subunit alpha-6 (P49581; by similarity); ASIC1, Acid-sensing ion channel 1 (Q1XA76; experimental; PMID:24507937); SCNN1A, Epithelial sodium channel subunit alpha (Q92075; by similarity); CHRNA10, Neuronal acetylcholine receptor subunit alpha-10 (Q9I8C7; by similarity); CHRNA9, Neuronal acetylcholine receptor subunit alpha-9 (Q9PTS8; by similarity)
- Homo sapiens (Human): ANO9, Anoctamin-9 (A1A5B4; by similarity); HTR3E, 5-hydroxytryptamine receptor 3E (A5X5Y0; by similarity); TMEM150C, Transmembrane protein 150C (B9EJG8; by similarity); KCNK1, Potassium channel subfamily K member 1 (O00180; experimental; PMID:21653227, PMID:22431633); KCNK3, Potassium channel subfamily K member 3 (O14649; experimental; PMID:22948150); GRIN2D, Glutamate receptor ionotropic, NMDA 2D (O15399; by similarity); GRID2, Glutamate receptor ionotropic, delta-2 (O43424; curator inference; PMID:34936451); KCNQ3, Potassium voltage-gated channel subfamily KQT member 3 (O43525; experimental; PMID:28793216); KCNQ2, Potassium voltage-gated channel subfamily KQT member 2 (O43526; experimental; PMID:28793216); GRIN3B, Glutamate receptor ionotropic, NMDA 3B (O60391; by similarity); HCN1, Potassium/sodium hyperpolarization-activated cyclic nucleotide-gated channel 1 (O60741; experimental; PMID:28086084); TRPA1, Transient receptor potential cation channel subfamily A member 1 (O75762; experimental; PMID:21195050); TRPM2, Transient receptor potential cation channel subfamily M member 2 (O94759; experimental; PMID:34788616); HTR3B, 5-hydroxytryptamine receptor 3B (O95264; experimental; PMID:9950429); CHRNA1, Acetylcholine receptor subunit alpha (P02708; by similarity); CHRNG, Acetylcholine receptor subunit gamma (P07510; by similarity); CHRNB1, Acetylcholine receptor subunit beta (P11230; by similarity); CHRNB2, Neuronal acetylcholine receptor subunit beta-2 (P17787; experimental; PMID:22361591, PMID:38454578); VDAC1, Non-selective voltage-gated ion channel VDAC1 (P21796; by similarity); AQP1, Aquaporin-1 (P29972; curator inference; PMID:36949749); CNGA1, Cyclic nucleotide-gated channel alpha-1 (P29973; by similarity); CHRNA5, Neuronal acetylcholine receptor subunit alpha-5 (P30532; by similarity); CHRNB4, Neuronal acetylcholine receptor subunit beta-4 (P30926; by similarity); CHRNA3, Neuronal acetylcholine receptor subunit alpha-3 (P32297; by similarity); SCN1A, Sodium channel protein type 1 subunit alpha (P35498; experimental; PMID:14672992); SCN4A, Sodium channel protein type 4 subunit alpha (P35499; experimental; PMID:12766226, PMID:15318338, PMID:17898326, PMID:24497506, PMID:26659129, PMID:30190309); CHRNA7, Neuronal acetylcholine receptor subunit alpha-7 (P36544; by similarity); SCNN1A, Epithelial sodium channel subunit alpha (P37088; experimental; PMID:30251954, PMID:32729833, PMID:8023962, PMID:8278374, PMID:9792722); GRIA1, Glutamate receptor 1 (P42261; by similarity); GRIA2, Glutamate receptor 2 (P42262; by similarity); CHRNA4, Neuronal acetylcholine receptor subunit alpha-4 (P43681; experimental; PMID:22361591, PMID:38454578); HTR3A, 5-hydroxytryptamine receptor 3A (P46098; experimental; PMID:9950429); GRIA4, Glutamate receptor 4 (P48058; by similarity); TRPC1, Short transient receptor potential channel 1 (P48995; experimental; PMID:39478185, PMID:8663995); SCNN1B, Epithelial sodium channel subunit beta (P51168; experimental; PMID:30251954, PMID:32729833, PMID:7762608, PMID:9792722); SCNN1G, Epithelial sodium channel subunit gamma (P51170; experimental; PMID:30251954, PMID:32729833, PMID:7762608, PMID:9792722); SCNN1D, Epithelial sodium channel subunit delta (P51172; experimental; PMID:16423824, PMID:19520916, PMID:7499195); P2RX1, P2X purinoceptor 1 (P51575; experimental; PMID:8961184); P2RX3, P2X purinoceptor 3 (P56373; experimental; PMID:27626375); CLDN15, Claudin-15 (P56746; experimental; PMID:12055082, PMID:13129853, PMID:31188544, PMID:35650657); CLDN2, Claudin-2 (P57739; experimental; PMID:20460438, PMID:36008380); ASIC1, Acid-sensing ion channel 1 (P78348; experimental; PMID:21036899, PMID:32915133, PMID:34319232); CLDN10, Claudin-10 (P78369; experimental; PMID:19383724, PMID:35650657); SCN7A, Sodium channel protein type 7 subunit alpha (Q01118; experimental; PMID:26537257); CHRNE, Acetylcholine receptor subunit epsilon (Q04844; by similarity); GRIN1, Glutamate receptor ionotropic, NMDA 1 (Q05586; experimental; PMID:21376300, PMID:38538865); CHRNB3, Neuronal acetylcholine receptor subunit beta-3 (Q05901; by similarity); CHRND, Acetylcholine receptor subunit delta (Q07001; by similarity); GRIN2A, Glutamate receptor ionotropic, NMDA 2A (Q12879; experimental; PMID:36117210, PMID:38538865); GRIK2, Glutamate receptor ionotropic, kainate 2 (Q13002; experimental; PMID:7536611); GRIN2B, Glutamate receptor ionotropic, NMDA 2B (Q13224; experimental; PMID:24272827, PMID:38538865); AQP6, Aquaporin-6 (Q13520; by similarity); PKD2, Polycystin-2 (Q13563; experimental; PMID:39009345); CNGB1, Cyclic nucleotide-gated channel beta-1 (Q14028; by similarity); SCN5A, Sodium channel protein type 5 subunit alpha (Q14524; experimental; PMID:11823453, PMID:12569159, PMID:1309946, PMID:20877009, PMID:33712541, PMID:40768348); GRIN2C, Glutamate receptor ionotropic, NMDA 2C (Q14957; by similarity); CHRNA2, Neuronal acetylcholine receptor subunit alpha-2 (Q15822; by similarity); CHRNA6, Neuronal acetylcholine receptor subunit alpha-6 (Q15825; by similarity); SCN9A, Sodium channel protein type 9 subunit alpha (Q15858; experimental; PMID:30661758, PMID:38381792, PMID:40768348, PMID:7720699); CNGA2, Cyclic nucleotide-gated channel alpha-2 (Q16280; by similarity); CNGA3, Cyclic nucleotide-gated channel alpha-3 (Q16281; experimental; PMID:12815043); ASIC2, Acid-sensing ion channel 2 (Q16515; experimental; PMID:10842183, PMID:8626462, PMID:8631835); ZACN, Ligand-gated cation channel ZACN (Q401N2; experimental; PMID:26872532); TMEM63B, Mechanosensitive cation channel TMEM63B (Q5T3F8; experimental; PMID:38127458); HTR3D, 5-hydroxytryptamine receptor 3D (Q70Z44; by similarity); TRPM8, Transient receptor potential cation channel subfamily M member 8 (Q7Z2W7; by similarity); PKD1L3, Polycystin-1-like protein 3 (Q7Z443; experimental; PMID:23212381); CALHM3, Calcium homeostasis modulator protein 3 (Q86XJ0; by similarity); CALHM1, Calcium homeostasis modulator protein 1 (Q8IU99; experimental; PMID:22711817, PMID:23300080); CNGA4, Cyclic nucleotide-gated channel alpha-4 (Q8IV77; by similarity); NALCN, Sodium leak channel NALCN (Q8IZF0; experimental; PMID:33203861, PMID:34929720, PMID:35387979); CLDN19, Claudin-19 (Q8N6F1; experimental; PMID:18188451); TMEM87A, Golgi-pH regulating cation channel (Q8NBN3; experimental; PMID:38992057); TRPV1, Transient receptor potential cation channel subfamily V member 1 (Q8NER1; experimental; PMID:37117175); TRPV3, Transient receptor potential cation channel subfamily V member 3 (Q8NET8; experimental; PMID:12077604, PMID:37648856, PMID:38691614); TPCN2, Two pore channel protein 2 (Q8NHX9; physiological direction right-to-left; experimental; PMID:23063126, PMID:23394946, PMID:24502975, PMID:24776928, PMID:30860481, PMID:31825310, PMID:32167471); GRIN3A, Glutamate receptor ionotropic, NMDA 3A (Q8TCU5; by similarity); TRPM4, Transient receptor potential cation channel subfamily M member 4 (Q8TD43; experimental; PMID:12015988); MCOLN3, Mucolipin-3 (Q8TDD5; by similarity); HTR3C, 5-hydroxytryptamine receptor 3C (Q8WXA8; by similarity); PIEZO1, Piezo-type mechanosensitive ion channel component 1 (Q92508; experimental; PMID:25955826); P2RX5, P2X purinoceptor 5 (Q93086; experimental; PMID:12761352); PANX2, Pannexin-2 (Q96RD6; experimental; PMID:36973289); PANX1, Pannexin-1 (Q96RD7; experimental; PMID:32494015); SCN2A, Sodium channel protein type 2 subunit alpha (Q99250; experimental; PMID:1325650, PMID:17021166, PMID:28256214, PMID:29844171); P2RX4, P2X purinoceptor 4 (Q99571; experimental; PMID:9016352); P2RX7, P2X purinoceptor 7 (Q99572; experimental; PMID:17483156); MCOLN1, Mucolipin-1 (Q9GZU1; by similarity); CHRNA10, Neuronal acetylcholine receptor subunit alpha-10 (Q9GZZ6; by similarity); KCNK9, Potassium channel subfamily K member 9 (Q9NPC2; experimental; PMID:22948150); CNGB3, Cyclic nucleotide-gated channel beta-3 (Q9NQW8; experimental; PMID:12815043); ASIC5, Bile acid-sensitive ion channel (Q9NY37; experimental; PMID:10767424, PMID:22735174); SCN3A, Sodium channel protein type 3 subunit alpha (Q9NY46; curator inference; PMID:24157691, PMID:28235671, PMID:35277491); CLIC5, Chloride intracellular channel protein 5 (Q9NZA1; experimental; PMID:18028448); TRPM5, Transient receptor potential cation channel subfamily M member 5 (Q9NZQ8; experimental; PMID:14634208); PKD2L1, Polycystin-2-like protein 1 (Q9P0L9; experimental; PMID:10517637, PMID:11959145, PMID:23212381, PMID:29425510); HCN3, Potassium/sodium hyperpolarization-activated cyclic nucleotide-gated channel 3 (Q9P1Z3; experimental; PMID:16043489); P2RX2, P2X purinoceptor 2 (Q9UBL9; by similarity); TRPC4, Short transient receptor potential channel 4 (Q9UBN4; experimental; PMID:39478185); CHRNA9, Neuronal acetylcholine receptor subunit alpha-9 (Q9UGM1; by similarity); ASIC3, Acid-sensing ion channel 3 (Q9UHC3; experimental; PMID:10842183, PMID:9744806, PMID:9886053); SCN11A, Sodium channel protein type 11 subunit alpha (Q9UI33; experimental; PMID:10580103, PMID:12384689, PMID:24036948, PMID:24776970, PMID:25791876, PMID:26645915); HCN2, Potassium/sodium hyperpolarization-activated cyclic nucleotide-gated channel 2 (Q9UL51; experimental; PMID:10228147); GRID1, Glutamate receptor ionotropic, delta-1 (Q9ULK0; by similarity); TPCN1, Two pore channel protein 1 (Q9ULQ1; physiological direction right-to-left; experimental; PMID:23394946, PMID:24776928); SCN8A, Sodium channel protein type 8 subunit alpha (Q9UQD0; experimental; PMID:29726066, PMID:36696443, PMID:36823201); HCN4, Potassium/sodium hyperpolarization-activated cyclic nucleotide-gated channel 4 (Q9Y3Q4; experimental; PMID:10228147); CLDN16, Claudin-16 (Q9Y5I7; experimental; PMID:16234325, PMID:18188451); TRPV2, Transient receptor potential cation channel subfamily V member 2 (Q9Y5S1; experimental; PMID:10201375); SCN10A, Sodium channel protein type 10 subunit alpha (Q9Y5Y9; experimental; PMID:23115331, PMID:9839820)
- Mus musculus (Mouse): Pkd2l1, Polycystin-2-like protein 1 (A2A259; experimental; PMID:18535624); Grin3a, Glutamate receptor ionotropic, NMDA 3A (A2AIR5; by similarity); Scn1a, Sodium channel protein type 1 subunit alpha (A2APX8; experimental; PMID:27281198); Scn3a, Sodium channel protein type 3 subunit alpha (A2ASI5; curator inference; PMID:25172946, PMID:29142310); Scn2a, Sodium channel protein type 2 subunit alpha (B1AWN6; experimental; PMID:10827969, PMID:11166117, PMID:28137877); Scn7a, Sodium channel protein type 7 subunit alpha (B1AYL1; experimental; PMID:11992118, PMID:17408578); Calhm1, Calcium homeostasis modulator protein 1 (D3Z291; experimental; PMID:29681531); Cngb1, Cyclic nucleotide-gated channel beta-1 (E1AZ71; by similarity); Piezo1, Piezo-type mechanosensitive ion channel component 1 (E2JF22; experimental; PMID:20813920); Calhm3, Calcium homeostasis modulator protein 3 (J3QMI4; experimental; PMID:29681531); Trpm3, Transient receptor potential cation channel subfamily M member 3 (J9SQF3; experimental; PMID:15824111); Kcnk1, Potassium channel subfamily K member 1 (O08581; by similarity); Kcnk3, Potassium channel subfamily K member 3 (O35111; by similarity); Pkd2, Polycystin-2 (O35245; experimental; PMID:12640140, PMID:27760766, PMID:29443690); Chrna4, Neuronal acetylcholine receptor subunit alpha-4 (O70174; by similarity); Hcn4, Potassium/sodium hyperpolarization-activated cyclic nucleotide-gated channel 4 (O70507; by similarity); Cldn2, Claudin-2 (O88552; experimental; PMID:12432083, PMID:19114638, PMID:23677799, PMID:23089202, PMID:25068494, PMID:28618266, PMID:32149733); Hcn2, Potassium/sodium hyperpolarization-activated cyclic nucleotide-gated channel 2 (O88703; by similarity); Hcn1, Potassium/sodium hyperpolarization-activated cyclic nucleotide-gated channel 1 (O88704; experimental; PMID:9630217); Hcn3, Potassium/sodium hyperpolarization-activated cyclic nucleotide-gated channel 3 (O88705; by similarity); Chrnd, Acetylcholine receptor subunit delta (P02716; by similarity); Chrna1, Acetylcholine receptor subunit alpha (P04756; by similarity); Chrng, Acetylcholine receptor subunit gamma (P04760; by similarity); Chrnb1, Acetylcholine receptor subunit beta (P09690; by similarity); Chrne, Acetylcholine receptor subunit epsilon (P20782; by similarity); Gria1, Glutamate receptor 1 (P23818; by similarity); Gria2, Glutamate receptor 2 (P23819; by similarity); Htr3a, 5-hydroxytryptamine receptor 3A (P23979; by similarity); Cnga1, Cyclic nucleotide-gated channel alpha-1 (P29974; by similarity); Grin2a, Glutamate receptor ionotropic, NMDA 2A (P35436; by similarity); Grin1, Glutamate receptor ionotropic, NMDA 1 (P35438; experimental; PMID:12860921, PMID:9049108); Grik2, Glutamate receptor ionotropic, kainate 2 (P39087; by similarity); Chrna7, Neuronal acetylcholine receptor subunit alpha-7 (P49582; by similarity); P2rx1, P2X purinoceptor 1 (P51576; by similarity); Ano9, Anoctamin-9 (P86044; experimental; PMID:29604966); Grin2b, Glutamate receptor ionotropic, NMDA 2B (Q01097; by similarity); Grin2c, Glutamate receptor ionotropic, NMDA 2C (Q01098; by similarity); Aqp1, Aquaporin-1 (Q02013; by similarity); Grin2d, Glutamate receptor ionotropic, NMDA 2D (Q03391; by similarity); Pkd1l3, Polycystin-1-like protein 3 (Q2EG98; experimental; PMID:18535624, PMID:34381056); Chrna5, Neuronal acetylcholine receptor subunit alpha-5 (Q2MKA5; by similarity); Kcnk9, Potassium channel subfamily K member 9 (Q3LS21; by similarity); Tmem63b, Mechanosensitive cation channel TMEM63B (Q3TWI9; experimental; PMID:32375046); P2rx3, P2X purinoceptor 3 (Q3UR32; by similarity); Cnga4, Cyclic nucleotide-gated channel alpha-4 (Q3UW12; by similarity); Vdac1, Non-selective voltage-gated ion channel VDAC1 (Q60932; by similarity); Trpc1, Short transient receptor potential channel 1 (Q61056; by similarity); Scnn1a, Epithelial sodium channel subunit alpha (Q61180; experimental; PMID:10409305, PMID:15007080); Grid2, Glutamate receptor ionotropic, delta-2 (Q61625; curator inference; PMID:34936451); Grid1, Glutamate receptor ionotropic, delta-1 (Q61627; by similarity); Scn9a, Sodium channel protein type 9 subunit alpha (Q62205; by similarity); Cnga2, Cyclic nucleotide-gated channel alpha-2 (Q62398; by similarity); Panx2, Pannexin-2 (Q6IMP4; by similarity); Asic1, Acid-sensing ion channel 1 (Q6NXK8; experimental; PMID:15369669); Scn10a, Sodium channel protein type 10 subunit alpha (Q6QIY3; experimental; PMID:24159039); Asic3, Acid-sensing ion channel 3 (Q6X1Y6; by similarity); Trpv1, Transient receptor potential cation channel subfamily V member 1 (Q704Y3; by similarity); Trpm4, Transient receptor potential cation channel subfamily M member 4 (Q7TN37; experimental; PMID:17188667, PMID:29211714); Trpa1, Transient receptor potential cation channel subfamily A member 1 (Q8BLA8; by similarity); Chrnb3, Neuronal acetylcholine receptor subunit beta-3 (Q8BMN3; by similarity); Tpcn2, Two pore channel protein 2 (Q8BWC0; physiological direction right-to-left; experimental; PMID:27231233); Clic5, Chloride intracellular channel protein 5 (Q8BXK9; by similarity); Tmem87a, Golgi-pH regulating cation channel (Q8BXN9; by similarity); Nalcn, Sodium leak channel NALCN (Q8BXR5; by similarity); Aqp6, Aquaporin-6 (Q8C4A0; by similarity); Tmem150c, Transmembrane protein 150C (Q8C8S3; experimental; PMID:27321926); Kcnq3, Potassium voltage-gated channel subfamily KQT member 3 (Q8K3F6; by similarity); P2rx2, P2X purinoceptor 2 (Q8K3P1; by similarity); Trpv3, Transient receptor potential cation channel subfamily V member 3 (Q8K424; experimental; PMID:12016205); Chrnb4, Neuronal acetylcholine receptor subunit beta-4 (Q8R493; by similarity); Trpm8, Transient receptor potential cation channel subfamily M member 8 (Q8R4D5; experimental; PMID:11893340); Mcoln3, Mucolipin-3 (Q8R4F0; experimental; PMID:17989217); Chrna3, Neuronal acetylcholine receptor subunit alpha-3 (Q8R4G9; by similarity); P2rx5, P2X purinoceptor 5 (Q91VE2; experimental; PMID:36940138); Chrna2, Neuronal acetylcholine receptor subunit alpha-2 (Q91X60; by similarity); Trpm2, Transient receptor potential cation channel subfamily M member 2 (Q91YD4; by similarity); Grin3b, Glutamate receptor ionotropic, NMDA 3B (Q91ZU9; by similarity); Asic2, Acid-sensing ion channel 2 (Q925H0; experimental; PMID:9368048); Cldn16, Claudin-16 (Q925N4; experimental; PMID:17442678); Mcoln1, Mucolipin-1 (Q99J21; experimental; PMID:17989217); Tpcn1, Two pore calcium channel protein 1 (Q9EQJ0; physiological direction right-to-left; experimental; PMID:24776928); Scn4a, Sodium channel protein type 4 subunit alpha (Q9ER60; by similarity); Chrnb2, Neuronal acetylcholine receptor subunit beta-2 (Q9ERK7; by similarity); Cldn19, Claudin-19 (Q9ET38; curator inference; PMID:19706394); Htr3b, 5-hydroxytryptamine receptor 3B (Q9JHJ5; by similarity); Panx1, Pannexin-1 (Q9JIP4; by similarity); Trpm5, Transient receptor potential cation channel subfamily M member 5 (Q9JJH7; experimental; PMID:12842017); Scn5a, Sodium channel protein type 5 subunit alpha (Q9JJV9; experimental; PMID:11834499, PMID:20877009); P2rx4, P2X purinoceptor 4 (Q9JJX6; by similarity); Cnga3, Cyclic nucleotide-gated channel alpha-3 (Q9JJZ8; by similarity); Cngb3, Cyclic nucleotide-gated channel beta-3 (Q9JJZ9; by similarity); Trpc4, Short transient receptor potential channel 4 (Q9QUQ5; by similarity); Scn11a, Sodium channel protein type 11 subunit alpha (Q9R053; experimental; PMID:24036948); Chrna6, Neuronal acetylcholine receptor subunit alpha-6 (Q9R0W9; by similarity); Asic5, Bile acid-sensitive ion channel (Q9R0Y1; experimental; PMID:20656685, PMID:22735174); Trpc2, Short transient receptor potential channel 2 (Q9R244; experimental; PMID:14642279); Trpv2, Transient receptor potential cation channel subfamily V member 2 (Q9WTR1; by similarity); Scn8a, Sodium channel protein type 8 subunit alpha (Q9WTU3; curator inference; PMID:20678086, PMID:23942337); Scnn1b, Epithelial sodium channel subunit beta (Q9WU38; experimental; PMID:10409305); Scnn1g, Epithelial sodium channel subunit gamma (Q9WU39; experimental; PMID:10409305, PMID:12871941, PMID:15007080); Cldn15, Claudin-15 (Q9Z0S5; experimental; PMID:20727355); Cldn10, Claudin-10 (Q9Z0S6; experimental; PMID:16804102, PMID:19383724, PMID:20460438); P2rx7, P2X purinoceptor 7 (Q9Z1M0; by similarity); Gria4, Glutamate receptor 4 (Q9Z2W8; by similarity); Kcnq2, Potassium voltage-gated channel subfamily KQT member 2 (Q9Z351; by similarity)
